# Apoo
Organism: Mus musculus
Protein name: MICOS complex subunit Mic26

Receptors in cell-cell communication lists:
- Il1rapl2 (X-linked interleukin-1 receptor accessory protein-like 2): listed by LIANA mouse consensus